Organism: Homo sapiens
Assembly: Heterodimer

Components:
- ERCC1 (DNA excision repair protein ERCC-1, UniProt P07992-1), 1 copy
- ERCC4 (DNA repair endonuclease XPF, UniProt Q92889), 1 copy

Disease: Cockayne syndrome (CS) [MONDO:0016006]: a multisystem condition characterized by short stature, a characteristic facial appearance, premature aging, photosensitivity, progressive neurological dysfunction, and intellectual deficit. CS individuals have been identified deficient in ERCC1 or ERCC4 (XPF).
EC: 3.1
Reactome: R-HSA-109943
PDB structures: 1z00, 2a1j, 2mut
ChEMBL targets: CHEMBL3883316
Evidence: physical interaction evidence used in manual assertion (ECO:0000353); intact:EBI-15561258
References: PMID 23623389, PMID 9525876, PMID 16338413, PMID 22547097, PMID 16076955

Complex: ERCC1-XPF endonuclease complex
Complex Portal accession: CPX-478
Also called: ERCC4-ERCC1 complex

Structure-specific DNA endonuclease with a role in multiple DNA repair pathways. Participates in nucleotide excision repair mechanism by incising a DNA strand on the 5-prime side of the lesion. The complex is also involved in homologous recombination that assists in removing interstrand cross-links.

Properties: The heterodimeric structure of C-terminal domains of both proteins is responsible for the complex formation. The structure exhibits a global pseudo-symmetry with both proteins displaying a very similar architecture. The two domains of ERCC1 and ERCC4 have a large interaction surface with an area of 1534 A2. The central hydrophobic core seems to be the main contributor to the association.

Gene Ontology: ERCC4-ERCC1 complex (GO:0070522); single-stranded DNA binding (GO:0003697); single-stranded DNA endodeoxyribonuclease activity (GO:0000014); nucleotide-excision repair (GO:0006289)